PLCG1: innate immunity interactions
Curated in InnateDB. Organism: Homo sapiens.

LAT2 physically associates with PLCG1 (physical association). anti bait coimmunoprecipitation, epithelial cell, embryonic kidney cell line, PMID 17993265
MS4A2 physically associates with PLCG1 (physical association). pull down, basophilic leukemia cell, PMID 8910399
NFAT5 physically associates with PLCG1 (physical association). anti tag coimmunoprecipitation, epithelial cell, embryonic kidney cell line, PMID 20080774
PLCG1 physically associates with AR promoter (physical association; AR DNA). electrophoretic mobility supershift assay, epithelial cell, embryonic kidney cell line, PMID 20080774